Amoebiasis
KEGG disease H00360
Category: Infectious disease

Amoebiasis is a parasitic disease of gastrointestinal tract caused by Entamoeba histolytica (E. histolytica), an extracellular parasitic protozoan. People living in Central and South America and Africa are at highest risk of infection. Although the majority of individuals infected with E. histolytica remain asymptomatic, some present with amoebic colitis and disseminated disease. Ingestion of contaminated water and food causes this disease.

[Pathogens]
- Entamoeba histolytica

[Pathways]
- Amoebiasis (hsa05146)

[Drugs]
- Tetracycline hydrochloride
- Metronidazole
- Doxycycline
- Doxycycline hyclate
- Doxycycline calcium
- Minocycline hydrochloride
- Paromomycin sulfate
- Erythromycin
- Erythromycin ethylsuccinate
- Erythromycin stearate
- Tinidazole
- Chloroquine phosphate

[Classification]
- Infectious diseases > Parasitic infections (protists) > Infections caused by Amoebozoa
- Human diseases in ICD-11 classification > 01 Certain infectious or parasitic diseases > Gastroenteritis or colitis of infectious origin > Protozoal intestinal infections > 1A36  Amoebiasis

[Cross-references]
- ICD-11: 1A36
- ICD-10: A06
- MeSH: D000562
- MedlinePlus: 000298

[References]
- Carrero JC et al. Intestinal amoebiasis: 160 years of its first detection and still remains as a health problem in developing countries. Int J Med Microbiol 310:151358 (2020) doi:10.1016/j.ijmm.2019.151358
- Kantor M et al. Entamoeba Histolytica: Updates in Clinical Manifestation, Pathogenesis, and Vaccine Development. Can J Gastroenterol Hepatol 2018:4601420 (2018) doi:10.1155/2018/4601420
